Reaction: 7,8-Dihydromonapterin <-> Glycolaldehyde + 2-Amino-4-hydroxy-6-hydroxymethyl-7,8-dihydropteridine (SABIO-RK)

Escherichia coli: dihydroneopterin aldolase (EC 4.1.2.25), folB (P0AC16). Source: Biosynthesis of pteridines in Escherichia coli. Structural and mechanistic similarity of dihydroneopterin-triphosphate epimerase and dihydroneopterin aldolase (PMID 9651328).
  7,8-Dihydromonapterin => 2-Amino-4-hydroxy-6-hydroxymethyl-7,8-dihydropteridine + Glycolaldehyde; rate law Michaelis-Menten; recombinant; pH 8, 37 °C; Km(7,8-Dihydromonapterin) 3.6e-05 M, Vmax 4.389e-05 mol s^-1 g^-1
Haemophilus influenzae: dihydroneopterin aldolase (EC 4.1.2.25), folB (P46362). Source: Biosynthesis of pteridines in Escherichia coli. Structural and mechanistic similarity of dihydroneopterin-triphosphate epimerase and dihydroneopterin aldolase (PMID 9651328).
  7,8-Dihydromonapterin => 2-Amino-4-hydroxy-6-hydroxymethyl-7,8-dihydropteridine + Glycolaldehyde; rate law Michaelis-Menten; recombinant; pH 8, 37 °C; Km(7,8-Dihydromonapterin) 1.6e-05 ± 9.9e-06 M, Vmax 2.75e-06 mol s^-1 g^-1